RET3 (SGD:S000005931)
GO-CAM causal activity model. Organism: Saccharomyces cerevisiae S288C.

Annotated activities:
- RET3 acts in retrograde vesicle-mediated transport, Golgi to endoplasmic reticulum [mutant phenotype: PMID 8617224]
- RET3 has no recorded molecular function [no data found: GO_REF:0000015]
Other statements:
- RET3 (part of COPI vesicle coat) [mutant phenotype: PMID 8617224]